citronellal
Bactrocera dorsalis, Comparative Toxicogenomics Database, MeSH C108217

Interactions in context:
- OBP83A protein results in increased susceptibility to citronellal (PMID 24831178)
- ORCO protein results in increased susceptibility to citronellal (PMID 24831178)

Effects on cell and tissue processes:
- citronellal results in decreased positive regulation of oviposition, in Genitalia, Female (PMID 24831178)
- OBP83A protein promotes the reaction [citronellal results in decreased positive regulation of oviposition], in Genitalia, Female (PMID 24831178)
- ORCO protein promotes the reaction [citronellal results in decreased positive regulation of oviposition], in Genitalia, Female (PMID 24831178)
